Automatic matches of the figure's words to Homo sapiens gene names (unchecked): GAPDH, G6PD, RPE
Automatic matches of the figure's words to Mus musculus gene names (unchecked): Hk, tp, Gapdh, pk, Rpe, Tal

Caption: The pentose phosphate pathway and its interrelation with glycolysis. Blue and orange arrows show reversible and irreversible reactions, respectively. Enzyme names are shown in blue and orange boxes. Glycolysis metabolites obtained through the PPP are shown in red squares. G6P—glucose 6-phosphate; F6P—fructose 6-phosphate; F1,6P—fructose 1,6-biphosphate; DHAP—dihydroxyacetone phosphate; G3P—glyceraldehyde 3-phosphate; 1,3 BPG—1,3-bisphosphoglycerate; 3PG—3-phosphoglycerate; 2PG—2-phosphoglycerate; PEP—phosphoenolpyruvate; 6PG—6-phosphogluconate; HK—hexokinase; PGI—phosphoglucoisomerase; PFK—phosphofructokinase; FBA—fructose-1,6-bisphosphate aldolase; TPI—triose-phosphate isomerase; GAPDH—glyceraldehyde 3-phosphate dehydrogenase; PGK—phosphoglycerate kinase; PGM—phosphoglycerate mutase; G6PD—glucose 6-phosphate dehydrogenase; 6PGD—6-phosphogluconate dehydrogenase; RPE—ribulose-phosphate 3-epimerase; RPI—ribose-5-phosphate isomerase; TKL—transketolase; TAL: transaldolase.
Paper: Glucose 6-P Dehydrogenase—An Antioxidant Enzyme with Regulatory Functions in Skeletal Muscle during Exercise. Esther García-Domínguez, et al. Cells. 2022 Oct;11(19):3041. PMC9563910, F1
Pathway figure: Glucose 6-P Dehydrogenase—An Antioxidant Enzyme with Regulatory Functions in Skeletal Muscle during Exercise
